Organism: Mus musculus
Assembly: Heterononadecamer

Components:
1. Taf4 (UniProt E9QAP7), 2 copies
2. Tbp (TATA-box-binding protein, UniProt P29037), 1 copy
3. Taf13 (Transcription initiation factor TFIID subunit 13, UniProt P61216), 1 copy
4. Taf3 (Transcription initiation factor TFIID subunit 3, UniProt Q5HZG4), 1 copy
5. Taf6 (Transcription initiation factor TFIID subunit 6, UniProt Q62311), 2 copies
6. Taf1 (Transcription initiation factor TFIID subunit 1, UniProt Q80UV9), 1 copy
7. Taf5 (Transcription initiation factor TFIID subunit 5, UniProt Q8C092), 2 copies
8. Taf2 (Transcription initiation factor TFIID subunit 2, UniProt Q8C176), 1 copy
9. Taf10 (Transcription initiation factor TFIID subunit 10, UniProt Q8K0H5), 1 copy
10. Taf12 (Transcription initiation factor TFIID subunit 12, UniProt Q8VE65), 2 copies
11. Taf9 (Transcription initiation factor TFIID subunit 9, UniProt Q8VI33), 2 copies
12. Taf11 (Transcription initiation factor TFIID subunit 11, UniProt Q99JX1), 1 copy
13. Taf8 (Transcription initiation factor TFIID subunit 8, UniProt Q9EQH4), 1 copy
14. Taf7 (Transcription initiation factor TFIID subunit 7, UniProt Q9R1C0), 1 copy

EC: 2.3.1.48, 2.7.11.1
Evidence: biological system reconstruction evidence based on inference from background scientific knowledge used in manual assertion (ECO:0005547)
References: PMID 19308322

Complex: General transcription factor complex TFIID
Complex Portal accession: CPX-932
Also called: Transcription factor complex IID

General transcription factor complex that acts as the primary core promoter recognition factor in the initiation of RNA polymerase II (Pol II)-dependent transcription. The TBP subunit of TFIID recognizes and binds to the TATA box (if present), while Taf1 and Taf2 interact with the Initiator element (Inr), and Taf1 and the Taf6-Taf9 module recognizes the downstream core promoter element (DPE). Other core promoter elements, such as the motif ten element (MTE), may also be involved. Binding of the general transcription factor complex TFIIA (CPX-743) enhances binding of TFIID to the core promoter and nucleates pre-initiation complex (PIC) assembly. Following recruitment of TFIIA to TFIID, TFIIB, TFIIF (CPX-83), Pol II, TFIIE and TFIIH are successively assembled at the core promoter, allowing the PIC to initiate Pol II transcription. While TFIID is essential for transcription and its post-mitotic reinitiation, the loss of one or more subunits does not harm ongoing transcription during any given cell cycle. TFIID promoter binding appears to be regulated by histone modifications: Taf1 bromodomains (1382-1638 aa, IPR001487) bind the modified histone tails of acetylated H4K16, H4K5/K12 and H4K8/K16. Taf1 also appears to exhibit histone acetyltransferase activity towards histones H3 and H4. Taf3 and the PHD domains of other TFIID subunits bind modified histone tails carrying trimethylated H3K4 in combination with acetylated H3K9 and H3K14. Taf1 phosphorylates TP53 (P02340), leading to TP53 degradation and G1 cell cycle progression. Spermatocytes contain variants of TAF-containing complexes and may therefore lack fully functional TFIID.

Properties: TFIID can be divided into three lobes, A, B and C which arrange around a central cavity. The conformation of lobe A relative to lobes B and C changes as TFIID binds to both, TFIIA (CPX-743) and the core promoter, enhancing its DNA-binding capacity. In the canonical (or unbound) state, TATA-box binding protein Tbp of lobe A binds the Taf1-Taf7 subcomplex of lobe C. Binding of TFIIA complex to TBP forms the rearranged (or promoter-bound) state, whereby lobe A is released from lobe C and binds proximal to lobe B and to the TATA-box. During this conformational change Tbp is released from binding to Taf1 but its B lobe binding partner(s) are as yet to be determined. Lobe C contains at least Taf1, Taf2, Taf6, Taf7 and Taf8. The winged helix domain of Taf1 forms a major interaction at the junction of the downstream promoter elements MTE and DPE and the aminopeptidase-like domain (APD) of Taf2 domain 3 interacts with the MTE. Taf6 forms a homodimer that, together with Taf8, binds Taf2 of lobe C to lobe B. A core complex, formed by histone-fold domain (HFD)-containing subunits from lobes B and C, links the Taf1-Taf2-Taf7 subcomplex of lobe C to lobe A. It contains at least the HFD-containing heterodimers Taf4-Taf12 (x2), Taf6-Taf9 (x2), Taf8-Taf10 and Taf11-Taf13 as well as two Taf5 subunits that appear to form the scaffold for the heterodimers. However, the HFD-containing heterodimers may be too far apart from each other to form histone-like tetramer and octamer structures. The core complex forms a clamp in which the remaining subunits assemble dynamically. Taf4 can be replaced by Taf4b (G5E8Z2) with TFIID remaining functional. Taf7 may get released from the PIC without loosing complex integrity and transcription initiation. MW >1 megaDa

Gene Ontology: nucleus (GO:0005634); protein serine/threonine kinase activity (GO:0004674); mRNA transcription from RNA polymerase II promoter (GO:0042789); positive regulation of transcription initiation from RNA polymerase II promoter (GO:0060261); RNA polymerase II transcriptional preinitiation complex assembly (GO:0051123); transcription factor TFIID complex (GO:0005669); RNA polymerase II regulatory region sequence-specific DNA binding (GO:0000977); histone acetyltransferase activity (GO:0004402); RNA polymerase II general transcription initiation factor activity (GO:0016251); histone reader activity (GO:0140566)